Coal Tar
Mus musculus, Comparative Toxicogenomics Database, MeSH D003033

Coal Tar results in decreased expression of mRNA:
- Abcc5, Abi3, Acin1, Aebp2, Ahnak, Ahrr, Cyp1a1, Airn, Akap7, Alcam, Ankrd12, Arglu1, Arhgef15, Asgr2, Atad2b, Atxn7, Banp, Bax, Bcas1, Bcl7b, Birc5, Bmal1, Bpifc, Btn1a1, Cabp5, Ca14, Ca4, Cav1, Cbx3-ps4, Ccna2, Ccng1, Ccnjl, Ccnl1, Cd200, Cd244a, Cdkn2a, Celf5, Cep162, Ces2c, Chd2, Chrm4, Clec4d, Cnnm3, Commd3, Cpb2, Cplx2, Cpne5, Cpped1, Cript, Cyp17a1, Cyp1b1, Cyp26b1, D7Ertd143e, Dcaf12l2, Ddx5, Diaph1, Dido1, Dmtn, Dnajb8, Dok7, Dsg1c, Dvl3, Eif3c, Eif4a2, Epha5, Epop, Ermn, Erv3, Esr2, Etnk1, Exoc4, Eya1, Fam110d, Fam133b, Fam222b, Fkbp1a, Fmo1, Fnbp1, Fndc1, Frg1, Gab3, Gata2, Gcm1, Gfra4, Gpihbp1, Grp, H1f4, H2-M11, Hecw1, Hemgn, Hilpda, Hmbox1, Htatsf1, Ier5, Igsf9, Ikzf4, Inka2, Ints11, Ivns1abp, Jchain, Kcna4, Kcna7, Kcnq1ot1, Kctd11, Kidins220, Kif12, Kif26b, Kif3a, Kitl, Klhl29, Klhl5, Krtap19-4, Lama1, Ldlrad3, Lhfpl3, Lonrf3, Luc7l3, Lzts3, Magi3, Mdm4, Mfap2, Mki67, Mtfr2, Mthfd1l, Mturn, Nbeal1, Ncaph, Neurod2, Nfya, Nktr, Nphp1, Npr3, Nr1d2, Nsd1, Nusap1, Oga, Or2z9, Oxct2b, Pa2g4, Papln, Pbx1, Pebp1, Per2, Per3, Phf20l1, Pigr, Pimreg, Pinx1, Pip5kl1, Pkn3, Pmp22 (PMID 27858113)
- Pnma2, Ppig, Ppp1r3b, Prpf4b, Prrg3, Ptbp1, Ptma, Rabgap1, Rad51, Rap1gap, Rfesd, Rgs7bp, Rhebl1, Rhox8, Rmrp, Rnu1b6, Rnu2-10, Robo2, Rpph1, Rps27l, Rrm2, Rrp1, Rs1, Rtp3, Rufy2, Sac3d1, Serp2, Serpinb8, Serpine1, Sertad2, Setd1b, Sfi1, Sgo1, Sh3pxd2a, Shc4, Siglech, Ska1, Slc25a33, Slc26a1, Slc26a10, Slc45a4, Slc5a12, Spcs2, Sptan1, Sptbn1, Ssb, St6galnac1, Stau2, Stfa2, Suv39h2, Syne2, Synpo2l, Taf1, Tcea3, Tcf7l2, Tcof1, Tef, Terc, Tex11, Thrap3, Trib2, Trim35, Trp53inp1, Trpm1, Tulp4, Txlna, Uhrf1, Ung, Upk3a, Utp14a, Utrn, Vamp5, Vash1, Vmn1r197, Wasl, Wee1 (PMID 27858113)

Coal Tar results in increased expression of mRNA:
- Ackr3, Aen, Apol11b, Arid5a, Asf1b, Aspm, Ccdc184, Ccl11, Ccl9, Ccnb2, Ccnd1, Cd69, Cdc20, Cdca5, Cdkn1a, Cdkn3, Cdt1, Cenpe, Cenpk, Ces2e, Chaf1b, Ckap2, Cst8, Dbp, Ddah1, Ddit4l, Dhh, Dipk1b, E2f7, E2f8, Ecm1, Ect2, Edn1, Ehd1, Emilin2, Ephx1, Exo1, F13a1, Fignl1, Gdf15, Gins1, Gpr141, Gsdme, H1f2, H2bc14, Ifitm10, Igfbp2, Inf2, Iqgap3, Kank4, Kif20a, Kifc5b, Klhl6, Knstrn, Lefty1, Lrrc75b, Ly6c1, Lyve1, Mcm2, Melk, Mmp8, Mmrn2, Ms4a6d, Msr1, Mycn, Nes, Nfe2, Nhlrc2, Notch4, Notumos, Nr1d1, P2rx7, Pbk, Phf19, Phlda3, Pla2g7, Plcb1, Plcd4, Plk2, Pmaip1, Pnkp, Polk, Ppm1f, Pram1, Prcd, Prdm1, Prr5l, Prss23, Racgap1, Ramp3, Reep1, Rgs12, Rhob, Sapcd2, Sema3c, Shcbp1, Slc12a4, Slc19a2, Slc29a4, Slc2a6, Spag5, Spc25, Srgn, St6galnac4, Tacc3, Tcf19, Thyn1, Tlcd3b, Tmem119, Tnfrsf10b, Tpx2, Trem3, Tspan4, Ube2c, Wfdc17 (PMID 27858113)

Interactions in context:
- [Vehicle Emissions analog co-treated with Coal Tar analog co-treated with Tobacco Smoke Pollution analog] results in increased expression of AHRR mRNA (PMID 23274566)
- [Vehicle Emissions analog co-treated with Coal Tar analog] results in increased expression of AHRR mRNA (PMID 23274566)
- [Vehicle Emissions analog co-treated with Coal Tar analog co-treated with Tobacco Smoke Pollution analog] results in decreased expression of BCL2L15 mRNA (PMID 23274566)
- [Vehicle Emissions analog co-treated with Coal Tar analog] results in decreased expression of BCL2L15 mRNA (PMID 23274566)
- [Vehicle Emissions analog co-treated with Coal Tar analog co-treated with Tobacco Smoke Pollution analog] results in increased expression of CYP1A1 mRNA (PMID 22935520, 23274566)
- [Vehicle Emissions analog co-treated with Coal Tar analog] results in increased expression of CYP1A1 mRNA (PMID 22935520, 23274566)
- [Vehicle Emissions analog co-treated with Coal Tar analog co-treated with Tobacco Smoke Pollution analog] results in increased expression of CYP1B1 mRNA (PMID 22935520, 23274566)
- [Vehicle Emissions analog co-treated with Coal Tar analog] results in increased expression of CYP1B1 mRNA (PMID 22935520, 23274566)
- [Vehicle Emissions analog co-treated with Coal Tar analog co-treated with Tobacco Smoke Pollution analog] results in increased expression of GCLC mRNA (PMID 22935520)
- [Vehicle Emissions analog co-treated with Coal Tar analog] results in increased expression of GCLC mRNA (PMID 22935520)
- [Vehicle Emissions analog co-treated with Coal Tar analog co-treated with Tobacco Smoke Pollution analog] results in increased expression of GSTA1 mRNA (PMID 22935520)
- [Vehicle Emissions analog co-treated with Coal Tar analog] results in increased expression of GSTA1 mRNA (PMID 22935520)
- [Vehicle Emissions analog co-treated with Coal Tar analog co-treated with Tobacco Smoke Pollution analog] results in increased expression of GSTA2 mRNA (PMID 22935520)
- [Vehicle Emissions analog co-treated with Coal Tar analog] results in increased expression of GSTA2 mRNA (PMID 22935520)
- [Vehicle Emissions analog co-treated with Coal Tar analog co-treated with Tobacco Smoke Pollution analog] results in increased expression of GSTM5 mRNA (PMID 22935520)
- [Vehicle Emissions analog co-treated with Coal Tar analog] results in increased expression of GSTM5 mRNA (PMID 22935520)
- [Vehicle Emissions analog co-treated with Coal Tar analog co-treated with Tobacco Smoke Pollution analog] results in increased expression of GSTP1 mRNA (PMID 22935520)
- [Vehicle Emissions analog co-treated with Coal Tar analog] results in increased expression of GSTP1 mRNA (PMID 22935520)
- [Vehicle Emissions analog co-treated with Coal Tar analog co-treated with Tobacco Smoke Pollution analog] results in increased expression of GSTP2 mRNA (PMID 22935520)
- [Vehicle Emissions analog co-treated with Coal Tar analog] results in increased expression of GSTP2 mRNA (PMID 22935520)
- [Vehicle Emissions analog co-treated with Coal Tar analog co-treated with Tobacco Smoke Pollution analog] results in increased expression of NQO1 mRNA (PMID 22935520)
- [Vehicle Emissions analog co-treated with Coal Tar analog] results in increased expression of NQO1 mRNA (PMID 22935520)
- [Vehicle Emissions analog co-treated with Coal Tar analog co-treated with Tobacco Smoke Pollution analog] results in decreased expression of UBD mRNA (PMID 23274566)
- [Vehicle Emissions analog co-treated with Coal Tar analog] results in decreased expression of UBD mRNA (PMID 23274566)

Effects on cell and tissue processes:
- Coal Tar results in increased cell population proliferation, in Intestine, Small, Tumor Cells, Cultured (PMID 10874023)
